Variant: KCNA2 gain-of-function mutation
KEGG variant 3737v2, Homo sapiens
Type: Gain of function
Gene: KCNA2  potassium voltage-gated channel subfamily A member 2 isoform a

## Variations
* mutations; OmimVar: 176262

## Networks
* IgSF CAM signaling (nt06546)

## Diseases
* Early infantile epileptic encephalopathy (H00606)

## References
* Syrbe S et al. De novo loss- or gain-of-function mutations in KCNA2 cause epileptic encephalopathy. Nat Genet 47:393-399 (2015) doi:10.1038/ng.3239
* Pena SD and Coimbra RL. Ataxia and myoclonic epilepsy due to a heterozygous new mutation in KCNA2: proposal for a new channelopathy. Clin Genet 87:e1-3 (2015) doi:10.1111/cge.12542
